cobinamide kinase (Bifunctional adenosylcobalamin biosynthesis protein cobU, cobU, UniProt P0AE76)

Organism: Escherichia coli K-12
EC: 2.7.1.156; 2.7.7.62
Copies in the complex: 2

Function
Involved in nucleotide binding. ATP-dependent phosphorylation of adenosylcobinamide and adds GMP to adenosylcobinamide phosphate.

Reactions catalysed
Adenosyl cobinamide + Adenosine triphosphate => Adenosine diphosphate + Hydrogen Ion + adenosylcobinamide phosphate